Ephb6 (MGI:MGI:1096338)
Organism: Mus musculus
Type: Gene Ontology causal activity model

Annotated activities:
- Ephb6 acts causally upstream of or within cytokine production (occurs in T cell; occurs in spleen) [mutant phenotype: PMID 15599401]
- Ephb6 acts causally upstream of or within activated T cell proliferation (occurs in spleen) [mutant phenotype: PMID 15599401]
- Ephb6 acts causally upstream of or within positive regulation of protein binding [mutant phenotype: PMID 15599401]
- Ephb6 acts causally upstream of or within positive regulation of T cell costimulation [genetic interaction: PMID 15599401]
- Ephb6 acts causally upstream of or within T cell mediated immunity [mutant phenotype: PMID 15599401]
- Ephb6 acts causally upstream of or within type IV hypersensitivity [mutant phenotype: PMID 15599401]
Other statements:
- Ephb6 (located in cell surface (part of thymocyte)) [direct assay: PMID 15599401]